transcription termination factor Rho (rho, PA5239)

Organism: Pseudomonas aeruginosa PAO1
Location: Cytoplasmic Membrane
General function: DNA-templated transcription, termination
Specific function: ATP binding, RNA-dependent ATPase activity, RNA binding, nucleic acid binding